LINC00965 (Homo sapiens): relations recorded in Comparative Toxicogenomics Database
This database curates links between chemicals and genes. Its gene-to-gene pairs are inferred by rule, often only because both genes are linked to the same chemical, so the cited papers may not show a direct effect.

LINC00965 has its expression controlled by INS [PMID 28628672].
LINC00965 has its state changed by AQP7 [PMID 11972053, 32406909]; AQP9 [PMID 11972053, 19341753, 32406909]; AS3MT [PMID 28537708, 32406909]; CTSL [PMID 23968587, 32406909]; GSTO1 [PMID 16930657, 32406909]; PNP [PMID 12928150, 19248796, 32406909]; SLCO1B1 [PMID 16479312, 32406909].
LINC00965 is affected by 3-isobutyl-1-methyl-7H-xanthine [PMID 28628672]; arsenite(3-) [PMID 32406909]; atrazine [PMID 22378314]; benzo[a]pyrene [PMID 27901495]; bisphenol A [PMID 28628672, 29275510]; butanal [PMID 26079696]; crocidolite asbestos [PMID 25351596]; dexamethasone [PMID 28628672]; entinostat [PMID 26272509]; indometacin [PMID 28628672]; methylmercury chloride [PMID 28001369]; silicon dioxide [PMID 25895662].
LINC00965 is in a complex with G3BP1.